Organism: Homo sapiens
Source: miRTarBase
Content: experimentally tested microRNA to target interactions; genes are those of the organism named

Weak evidence from HITS-CLIP, PMID 19536157 (5):
- ABAT (4-aminobutyrate aminotransferase)
- FRK (fyn related Src family tyrosine kinase)
- CALN1 (calneuron 1)
- ZNF224 (zinc finger protein 224)
- ARK2C (arkadia (RNF111) C-terminal like ring finger ubiquitin ligase 2C)

Weak evidence from HITS-CLIP, PMID 23824327 (8):
- ZBTB8A (zinc finger and BTB domain containing 8A)
- DPH3 (diphthamide biosynthesis 3)
- CMKLR1 (chemerin chemokine-like receptor 1)
- MGAT5 (alpha-1,6-mannosylglycoprotein 6-beta-N-acetylglucosaminyltransferase)
- RAB5B (RAB5B, member RAS oncogene family)
- MYOCD (myocardin)
- MYO18A (myosin XVIIIA)
- PRKX (protein kinase cAMP-dependent X-linked catalytic subunit)

Weak evidence from HITS-CLIP, PMID 27418678 (1):
TTYH1

Weak evidence from PAR-CLIP, PMID 20371350 (3):
EEF2, PTMA, RCC2

Weak evidence from PAR-CLIP, PMID 21572407 (4):
- BLCAP (BLCAP apoptosis inducing factor)
- GATA6 (GATA binding protein 6)
- SAMD12 (sterile alpha motif domain containing 12)
- ZIC5 (Zic family zinc finger 5)

Weak evidence from PAR-CLIP, PMID 22012620 (3):
- DIAPH2 (diaphanous related formin 2)
- HTR7 (5-hydroxytryptamine receptor 7)
- PDZD8 (PDZ domain containing 8)

Weak evidence from PAR-CLIP, PMID 22291592 (1):
TOR1AIP2

Weak evidence from PAR-CLIP, PMID 23446348 (4):
- EN2 (engrailed homeobox 2)
- GINS4 (GINS complex subunit 4)
- H2AC11 (H2A clustered histone 11)
- NUFIP2 (nuclear FMR1 interacting protein 2)

Weak evidence from PAR-CLIP, PMID 23592263 (2):
KRT8, SACK1G

Weak evidence from PAR-CLIP, PMID 26701625 (1):
RHOA

Weak evidence from PAR-CLIP, PMID 27292025 (2):
C5orf46, RPL23A

microRNA: hsa-miR-4520-2-3p
